Riboflavin biosynthesis in Ruthia magnifica subsp. Calyptogena magnifica

Class: Cofactor biosynthesis

Sub-pathway: riboflavin from 2-hydroxy-3-oxobutyl phosphate and 5-amino-6-(D-ribitylamino)uracil
Step 1 of 2: 6,7-dimethyl-8-ribityllumazine synthase, gene ribH (Rmag_0506), UniProt A1AWF3, EC 2.5.1.78
  (2S)-2-hydroxy-3-oxobutyl phosphate + 5-amino-6-(D-ribitylamino)uracil = 6,7-dimethyl-8-(1-D-ribityl)lumazine + phosphate + 2 H2O + H(+) [RHEA:26152]
  Evidence for the pathway: by sequence model
